Blood group synthesis in Homo sapiens
Subsystem of Recon3D, a genome-scale metabolic model of Homo sapiens. It holds 47 reactions and 13 genes.

- Galactosyl glucosyl ceramide + UDP-N-acetyl-D-glucosamine => (Gal)1 (Glc)1 (GlcNAc)1 (Cer)1 + H+ + UDP in the golgi apparatus. UDP-GlcNAc:betaGal beta-1,3-N-acetylglucosaminyltransferase 5, encoded by B3GNT5. MetaNetX MNXR96198.
- (Gal)1 (Glc)1 (GlcNAc)1 (Cer)1 + UDPgalactose => Lc4Cer + H+ + UDP in the golgi apparatus. Beta galactosyltransferase, no gene assigned. MetaNetX MNXR96167.
- CMP-N-acetylneuraminate + Lc4Cer => (Gal)3 (Glc)1 (GlcNAc)1 (Cer)1 + CMP + H+ in the golgi apparatus. ST3 beta-galactoside alpha-2,3-sialyltransferase 3, encoded by ST3GAL3 or ST3GAL3 or ST3GAL3 or ST3GAL3 or ST3GAL3 or ST3GAL3 or ST3GAL3 or ST3GAL3 or ST3GAL3 or ST3GAL3 or ST3GAL3. MetaNetX MNXR104549.
- (Gal)3 (Glc)1 (GlcNAc)1 (Cer)1 + GDP-L-fucose => IV3-a-Neu5Ac,III4-a-Fuc-Lc4Cer + GDP + H+ in the golgi apparatus. Fucosyltransferase 3 (galactoside 3(4)-L-fucosyltransferase, Lewis blood group included) 1, encoded by FUT3. MetaNetX MNXR99735.
- Lc4Cer + GDP-L-fucose => Type IH glycolipid + GDP + H+ in the golgi apparatus. Galactoside 2-alpha-L-fucosyltransferase 1 (EC 2.4.1.69), encoded by FUT1. MetaNetX MNXR99721.
- Type IH glycolipid + UDP-N-acetyl-D-galactosamine => Type IA glycolipid + H+ + UDP in the golgi apparatus. ABO blood group (transferase A, alpha 1-3-N-acetylgalactosaminyltransferase; transferase B, alpha 1-3-galactosyltransferase), encoded by ABO. MetaNetX MNXR95168.
- Type IA glycolipid + GDP-L-fucose => (Gal)2 (GalNAc)1 (Glc)1 (GlcNAc)1 (LFuc)2 (Cer)1 + GDP + H+ in the golgi apparatus. Fucosyltransferase 3 (galactoside 3(4)-L-fucosyltransferase, Lewis blood group included) 1, encoded by FUT3. MetaNetX MNXR99737.
- Type IH glycolipid + GDP-L-fucose => Lea glycolipid + GDP in the golgi apparatus. 3-Galactosyl-N-Acetylglucosaminide 4-Alpha-L-Fucosyltransferase, encoded by FUT5 or FUT6 or FUT3.
- Type IH glycolipid + UDPgalactose => Type IB glycolipid + H+ + UDP in the golgi apparatus. ABO blood group (transferase A, alpha 1-3-N-acetylgalactosaminyltransferase; transferase B, alpha 1-3-galactosyltransferase), encoded by ABO. MetaNetX MNXR95170.
- Type IB glycolipid + GDP-L-fucose => (Gal)3 (Glc)1 (GlcNAc)1 (LFuc)2 (Cer)1 + GDP + H+ in the golgi apparatus. Fucosyltransferase 3 (galactoside 3(4)-L-fucosyltransferase, Lewis blood group included) 1, encoded by FUT3. MetaNetX MNXR99741.
- Type IH glycolipid + GDP-L-fucose => Leb glycolipid + GDP + H+ in the golgi apparatus. Fucosyltransferase 3 (galactoside 3(4)-L-fucosyltransferase, Lewis blood group included) 1, encoded by FUT3. MetaNetX MNXR99739.
- (Gal)1 (Glc)1 (GlcNAc)1 (Cer)1 + UDPgalactose => Lactoneotetraosylceramide + H+ + UDP in the golgi apparatus. UDP-GlcNAc:betaGal beta-1,3-N-acetylglucosaminyltransferase 3, Golgi apparatus, encoded by B3GNT3. MetaNetX MNXR96173.
- Lactoneotetraosylceramide + UDP-N-acetyl-D-glucosamine => NLc5Cer + H+ + UDP in the golgi apparatus. UDP-GlcNAc:betaGal beta-1,3-N-acetylglucosaminyltransferase 1, encoded by B3GNT2. MetaNetX MNXR96169.
- NLc5Cer + UDPgalactose => I-antigen + H+ + UDP in the golgi apparatus. UDP-GlcNAc:betaGal beta-1,3-N-acetylglucosaminyltransferase 3, Golgi apparatus, encoded by B3GNT3. MetaNetX MNXR96177.
- I-antigen + GDP-L-fucose => VI2Fuc-nLc6 + GDP + H+ in the golgi apparatus. Galactoside 2-alpha-L-fucosyltransferase 1, encoded by FUT1. MetaNetX MNXR99727.
- VI2Fuc-nLc6 + UDP-N-acetyl-D-galactosamine => (Gal)3 (GalNAc)1 (Glc)1 (GlcNAc)2 (LFuc)1 (Cer)1 + H+ + UDP in the golgi apparatus. ABO blood group (transferase A, alpha 1-3-N-acetylgalactosaminyltransferase; transferase B, alpha 1-3-galactosyltransferase), encoded by ABO. MetaNetX MNXR95178.
- (Gal)3 (GalNAc)1 (Glc)1 (GlcNAc)2 (LFuc)1 (Cer)1 + UDPgalactose => (Gal)4 (GalNAc)1 (Glc)1 (GlcNAc)2 (LFuc)1 (Cer)1 + H+ + UDP in the golgi apparatus. UDP-GlcNAc:betaGal beta-1,3-N-acetylglucosaminyltransferase 3, Golgi apparatus, encoded by B3GNT3. MetaNetX MNXR96179.
- (Gal)4 (GalNAc)1 (Glc)1 (GlcNAc)2 (LFuc)1 (Cer)1 + GDP-L-fucose => (Gal)4 (GalNAc)1 (Glc)1 (GlcNAc)2 (LFuc)2 (Cer)1 + GDP + H+ in the golgi apparatus. Galactoside 2-alpha-L-fucosyltransferase 1, encoded by FUT1. MetaNetX MNXR99729.
- (Gal)4 (GalNAc)1 (Glc)1 (GlcNAc)2 (LFuc)2 (Cer)1 + UDP-N-acetyl-D-galactosamine => Type IIIAb + H+ + UDP in the golgi apparatus. ABO blood group (transferase A, alpha 1-3-N-acetylgalactosaminyltransferase; transferase B, alpha 1-3-galactosyltransferase), encoded by ABO. MetaNetX MNXR95180.
- VI2Fuc-nLc6 + GDP-L-fucose => (Gal)3 (Glc)1 (GlcNAc)2 (LFuc)2 (Cer)1 + GDP + H+ in the golgi apparatus. Alpha-(1,3)-fucosyltransferase, encoded by FUT9. MetaNetX MNXR99753.
- (Gal)3 (Glc)1 (GlcNAc)2 (LFuc)2 (Cer)1 + GDP-L-fucose => (Gal)3 (Glc)1 (GlcNAc)2 (LFuc)3 (Cer)1 + GDP + H+ in the golgi apparatus. Alpha-(1,3)-fucosyltransferase, encoded by FUT9. MetaNetX MNXR99755.
- VI2Fuc-nLc6 + UDPgalactose => (Gal)4 (Glc)1 (GlcNAc)2 (LFuc)1 (Cer)1 + H+ + UDP in the golgi apparatus. ABO blood group (transferase A, alpha 1-3-N-acetylgalactosaminyltransferase; transferase B, alpha 1-3-galactosyltransferase), encoded by ABO. MetaNetX MNXR95182.
- I-antigen + GDP-L-fucose => V3Fuc-nLc6Cer + GDP + H+ in the golgi apparatus. Alpha-(1,3)-fucosyltransferase, encoded by FUT9. MetaNetX MNXR99757.
- V3Fuc-nLc6Cer + GDP-L-fucose => V3Fuc,III3Fuc-nLc6Cer + GDP + H+ in the golgi apparatus. Alpha-(1,3)-fucosyltransferase, encoded by FUT9. MetaNetX MNXR99759.
- I-antigen + UDP-N-acetyl-D-glucosamine => NLc7Cer + H+ + UDP in the golgi apparatus. UDP-GlcNAc:betaGal beta-1,3-N-acetylglucosaminyltransferase 1, encoded by B3GNT2 or B3GNT2. MetaNetX MNXR96171.
- NLc7Cer + UDPgalactose => NLc8Cer + H+ + UDP in the golgi apparatus. UDP-GlcNAc:betaGal beta-1,3-N-acetylglucosaminyltransferase 3, Golgi apparatus, encoded by B3GNT3. MetaNetX MNXR96183.
- NLc8Cer + GDP-L-fucose => (Gal)4 (Glc)1 (GlcNAc)3 (LFuc)1 (Cer)1 + GDP + H+ in the golgi apparatus. Alpha-(1,3)-fucosyltransferase, encoded by FUT9. MetaNetX MNXR99763.
- (Gal)4 (Glc)1 (GlcNAc)3 (LFuc)1 (Cer)1 + GDP-L-fucose => (Gal)4 (Glc)1 (GlcNAc)3 (LFuc)2 (Cer)1 + GDP + H+ in the golgi apparatus. Alpha-(1,3)-fucosyltransferase, encoded by FUT9. MetaNetX MNXR99743.
- (Gal)4 (Glc)1 (GlcNAc)3 (LFuc)2 (Cer)1 + GDP-L-fucose => (Gal)4 (Glc)1 (GlcNAc)3 (LFuc)3 (Cer)1 + GDP + H+ in the golgi apparatus. Alpha-(1,3)-fucosyltransferase, encoded by FUT9. MetaNetX MNXR99745.
- I-antigen + GDP-L-fucose => III3Fuc-nLc6Cer + GDP + H+ in the golgi apparatus. Alpha-(1,3)-fucosyltransferase, encoded by FUT9. MetaNetX MNXR99761.
- I-antigen + UDP-N-acetyl-D-glucosamine => (Gal)3 (Glc)1 (GlcNAc)3 (Cer)1 + H+ + UDP in the golgi apparatus. N-acetyllactosaminide beta-1,6-N-acetylglucosaminyl-transferase, encoded by GCNT2. MetaNetX MNXR100076.
- (Gal)3 (Glc)1 (GlcNAc)3 (Cer)1 + UDPgalactose => I-antigen + H+ + UDP in the golgi apparatus. UDP-GlcNAc:betaGal beta-1,3-N-acetylglucosaminyltransferase 3, Golgi apparatus, encoded by B3GNT3. MetaNetX MNXR96181.
- I-antigen + 2 GDP-L-fucose => (Gal)4 (Glc)1 (GlcNAc)3 (LFuc)2 (Cer)1 + 2 GDP + 2 H+ in the golgi apparatus. Galactoside 2-alpha-L-fucosyltransferase 1, encoded by FUT1. MetaNetX MNXR99731.
- (Gal)4 (Glc)1 (GlcNAc)3 (LFuc)2 (Cer)1 + 2 UDPgalactose => (Gal)6 (Glc)1 (GlcNAc)3 (LFuc)2 (Cer)1 + 2 H+ + 2 UDP in the golgi apparatus. ABO blood group (transferase A, alpha 1-3-N-acetylgalactosaminyltransferase; transferase B, alpha 1-3-galactosyltransferase), encoded by ABO. MetaNetX MNXR95184.
- CMP-N-acetylneuraminate + I-antigen => VI3NeuAc-nLc6Cer + CMP + H+ in the golgi apparatus. Type 2 lactosamine alpha-2,3-sialyltransferase, encoded by ST3GAL6. MetaNetX MNXR104553.
- Lactoneotetraosylceramide + GDP-L-fucose => Lacto-N-fucopentaosyl III ceramide + GDP + H+ in the golgi apparatus. Alpha-(1,3)-fucosyltransferase, encoded by FUT9. MetaNetX MNXR99747.
- CMP-N-acetylneuraminate + Lactoneotetraosylceramide => Sialyl-3-paragloboside + CMP + H+ in the golgi apparatus. Type 2 lactosamine alpha-2,3-sialyltransferase (EC 2.4.99.10), encoded by ST3GAL6. MetaNetX MNXR104551.
- Sialyl-3-paragloboside + CMP-N-acetylneuraminate => 3',8'-LD1 + CMP + H+ in the golgi apparatus. Alpha-2,8-sialyltransferase 8E, encoded by ST8SIA5. MetaNetX MNXR104590.
- Sialyl-3-paragloboside + GDP-L-fucose => IV3-a-NeuAc,III3-a-Fuc-nLc4Cer + GDP + H+ in the golgi apparatus. Alpha-(1,3)-fucosyltransferase, encoded by FUT9. MetaNetX MNXR99749.
- Lactoneotetraosylceramide + GDP-L-fucose => Type IIH glycolipid + GDP + H+ in the golgi apparatus. Galactoside 2-alpha-L-fucosyltransferase 1, encoded by FUT1. MetaNetX MNXR99723.
- Type IIH glycolipid + UDP-N-acetyl-D-galactosamine => (Gal)2 (GalNAc)1 (Glc)1 (GlcNAc)1 (LFuc)1 (Cer)1 + H+ + UDP in the golgi apparatus. ABO blood group (transferase A, alpha 1-3-N-acetylgalactosaminyltransferase; transferase B, alpha 1-3-galactosyltransferase), encoded by ABO. MetaNetX MNXR95174.
- (Gal)2 (GalNAc)1 (Glc)1 (GlcNAc)1 (LFuc)1 (Cer)1 + UDPgalactose => (Gal)3 (GalNAc)1 (Glc)1 (GlcNAc)1 (LFuc)1 (Cer)1 + H+ + UDP in the golgi apparatus. UDP-GlcNAc:betaGal beta-1,3-N-acetylglucosaminyltransferase 3, Golgi apparatus, encoded by B3GNT3. MetaNetX MNXR96175.
- (Gal)3 (GalNAc)1 (Glc)1 (GlcNAc)1 (LFuc)1 (Cer)1 + GDP-L-fucose => Type IIIH glycolipid + GDP + H+ in the golgi apparatus. Galactoside 2-alpha-L-fucosyltransferase 1, encoded by FUT1. MetaNetX MNXR99725.
- Type IIIH glycolipid + UDP-N-acetyl-D-galactosamine => Type IIIA glycolipid + H+ + UDP in the golgi apparatus. ABO blood group (transferase A, alpha 1-3-N-acetylgalactosaminyltransferase; transferase B, alpha 1-3-galactosyltransferase), encoded by ABO. MetaNetX MNXR95176.
- Type IIH glycolipid + UDPgalactose => (Gal)3 (Glc)1 (GlcNAc)1 (LFuc)1 (Cer)1 + H+ + UDP in the golgi apparatus. ABO blood group (transferase A, alpha 1-3-N-acetylgalactosaminyltransferase; transferase B, alpha 1-3-galactosyltransferase), encoded by ABO. MetaNetX MNXR95172.
- Type IIH glycolipid + GDP-L-fucose => Lea glycolipid + GDP in the golgi apparatus. HMR 8287, encoded by FUT9.
- Type IIH glycolipid + GDP-L-fucose => Ley glycolipid + GDP + H+ in the golgi apparatus. Alpha-(1,3)-fucosyltransferase, encoded by FUT9. MetaNetX MNXR99751.